Drug: Lomefloxacin mesylate (USAN)
KEGG drug D02541

Properties
- Formula: C17H19F2N3O3. CH4SO3
- Exact mass: 447.1276
- Mol weight: 447.46

Efficacy
- Antibacterial, Nucleic acid biosynthesis inhibitor

Targets
- DNA gyrase

Interactions
- Drug interaction

Class
- Antibacterial
- DG01550  Quinolone
- DG01549  Fluoroquinolone

Classification
- Anatomical Therapeutic Chemical (ATC) classification > J ANTIINFECTIVES FOR SYSTEMIC USE > J01 ANTIBACTERIALS FOR SYSTEMIC USE > J01M QUINOLONE ANTIBACTERIALS > J01MA Fluoroquinolones > J01MA07 Lomefloxacin
- Anatomical Therapeutic Chemical (ATC) classification > S SENSORY ORGANS > S01 OPHTHALMOLOGICALS > S01A ANTIINFECTIVES > S01AE Fluoroquinolones > S01AE04 Lomefloxacin
- Drug groups > Antibacterial > DG01550  Quinolone > DG01549  Fluoroquinolone > DG00621  Lomefloxacin
- Antimicrobials > Antibacterials > Nucleic acid synthesis inhibitor > Fluoroquinolone

Comment
- ATC code: J01MA07 S01AE04
- Chemical structure group: DG00621
- Product (DG00621): D00873<JP>

Cross-references
- CAS: 114394-67-1
- PubChem: 17396712
- LigandBox: D02541
